Pathway: UMP biosynthesis via de novo pathway
Organism: Mycobacterium sp. (strain JLS)

Class: Pyrimidine metabolism

Sub-pathway: (S)-dihydroorotate from bicarbonate
Step 1 of 3: Carbamoyl phosphate synthase large chain, gene carB (Mjls_2408), UniProt A3PZ65, EC 6.3.4.16, 6.3.5.5
  hydrogencarbonate + L-glutamine + 2 ATP + H2O = carbamoyl phosphate + L-glutamate + 2 ADP + phosphate + 2 H(+) [RHEA:18633]
  hydrogencarbonate + NH4(+) + 2 ATP = carbamoyl phosphate + 2 ADP + phosphate + 2 H(+) [RHEA:18029]
  Cofactors: Mg(2+), Mn(2+)
  Evidence for the pathway: by sequence model
Step 2 of 3: Aspartate carbamoyltransferase catalytic subunit, gene pyrB (Mjls_2404), UniProt A3PZ61, EC 2.1.3.2
  carbamoyl phosphate + L-aspartate = N-carbamoyl-L-aspartate + phosphate + H(+) [RHEA:20013]
  Evidence for the pathway: by sequence model

Sub-pathway: orotate from (S)-dihydroorotate (quinone route)
Step 1 of 1: Dihydroorotate dehydrogenase (quinone), gene pyrD (Mjls_3174), UniProt A3Q1C6, EC 1.3.5.2
  (S)-dihydroorotate + a quinone = orotate + a quinol [RHEA:30187]
  Cofactors: FMN
  Location: Cell membrane; Peripheral membrane protein
  Function: Catalyzes the conversion of dihydroorotate to orotate with quinone as electron acceptor.
  Evidence for the pathway: by sequence model
